Exercise-secreted antitumor myokines: mechanistic insights and translational potential
Exercise-secreted antitumor myokines: mechanistic insights and translational potential. Songyang Han, et al. Front Sports Act Living. 2026 May 28;8(NA). PMC13253739, F2

Schematic diagram of tumor inhibitory signaling pathway of myokines

Candidate Homo sapiens genes, from OCR of the figure and alias matching: OSM, SPARC, STAT3, MTOR, CDH1, CDH2, BAX
